Category: DENN domain containing
Organism: Homo sapiens
Source: HGNC, mainclass

Members (28):
1. AVL9, C9orf72, DENND10, DENND11, DENND1A, DENND1B, DENND1C, DENND2A, DENND2B, DENND2C, DENND2D, DENND3, DENND4A, DENND4B, DENND4C, DENND5A, DENND5B, DENND6A, DENND6B, FLCN, FNIP1, FNIP2, MADD, NPR2, NPR3, SBF1, SBF2, SMCR8